RHEA:81247: 4-hydroxy-3-polyprenylbenzoate 5-hydroxylase

Enzyme classification: EC 1.14.15.45, 4-hydroxy-3-polyprenylbenzoate 5-hydroxylase
Equation: 4-hydroxy-3-(all-trans-heptaprenyl)benzoate + 2 reduced [2Fe-2S]-[ferredoxin] + O2 + 2 H(+) = 3,4-dihydroxy-5-(all-trans-heptaprenyl)benzoate + 2 oxidized [2Fe-2S]-[ferredoxin] + H2O
Left side:
- 4-hydroxy-3-(all-trans-heptaprenyl)benzoate [4-hydroxy-3-all-trans-heptaprenylbenzoate]: CHEBI:84496; formula C42H61O3, charge -1; SMILES CC(C)=CCC/C(C)=C/CC/C(C)=C/CC/C(C)=C/CC/C(C)=C/CC/C(C)=C/CC/C(C)=C/Cc1cc(C(=O)[O-])ccc1O
- O2 [dioxygen]: CHEBI:15379; formula O2, charge 0; SMILES O=O
- 2 x reduced [2Fe-2S]-[ferredoxin]: GENERIC:10001; reactive part [2Fe-2S](1+) (CHEBI:33738)
- 2 x H(+) [hydron]: CHEBI:15378; formula H, charge 1; SMILES [H+]
Right side:
- 3,4-dihydroxy-5-(all-trans-heptaprenyl)benzoate [3,4-dihydroxy-5-all-trans-heptaprenylbenzoate]: CHEBI:84450; formula C42H61O4, charge -1; SMILES CC(C)=CCC/C(C)=C/CC/C(C)=C/CC/C(C)=C/CC/C(C)=C/CC/C(C)=C/CC/C(C)=C/Cc1cc(C(=O)[O-])cc(O)c1O
- H2O [water]: CHEBI:15377; formula H2O, charge 0; SMILES O
- 2 x oxidized [2Fe-2S]-[ferredoxin]: GENERIC:10000; reactive part [2Fe-2S](2+) (CHEBI:33737)
Reaction SMILES (left to right): CC(C)=CCC/C(C)=C/CC/C(C)=C/CC/C(C)=C/CC/C(C)=C/CC/C(C)=C/CC/C(C)=C/CC1=CC(C(=O)[O-])=CC=C1O.S1[Fe]S[Fe+]1.S1[Fe]S[Fe+]1.O=O.[H+].[H+]>>CC(C)=CCC/C(C)=C/CC/C(C)=C/CC/C(C)=C/CC/C(C)=C/CC/C(C)=C/CC/C(C)=C/CC1=CC(C(=O)[O-])=CC(O)=C1O.S1[Fe+]S[Fe+]1.S1[Fe+]S[Fe+]1.[H]O[H]
Status: approved, chemically balanced.
Gene Ontology function: GO:0106364 4-hydroxy-3-all-trans-polyprenylbenzoate oxygenase activity
Specific form of: a 4-hydroxy-3-(all-trans-polyprenyl)benzoate + 2 reduced [2Fe-2S]-[ferredoxin] + O2 + 2 H(+) = a 3,4-dihydroxy-5-(all-trans-polyprenyl)benzoate + 2 oxidized [2Fe-2S]-[ferredoxin] + H2O (RHEA:81195)

Literature: PMID:38425362
